# hsa-miR-17-3p

Organism: Homo sapiens
Source: miRTarBase
Content: experimentally tested microRNA to target interactions; genes are those of the organism named

Repressed targets with strong evidence (15):
- BCL11B (BCL11 transcription factor B): Luciferase reporter assay, Microarray, Flow cytometry; PMID 32255245
- DNMT1 (DNA methyltransferase 1): Immunohistochemistry (IHC), Luciferase reporter assay, qRT-PCR, Western blotting; PMID 33262617
- GALNT7 (polypeptide N-acetylgalactosaminyltransferase 7): Luciferase reporter assay; PMID 23418359
- GPX2 (glutathione peroxidase 2): Luciferase reporter assay, Quantitative proteomic approach, Western blot; PMID 21203553
- ICAM1 (intercellular adhesion molecule 1): Immunocytochemistry, Northern blot, qRT-PCR, Western blot; Luciferase reporter assay, Western blot; PMID 19949084, 26935986
- ITGA5 (integrin subunit alpha 5): Luciferase reporter assay, qRT-PCR, Western blot (site TCTTCATGGATGGGGGAACTCAGA, TCTAGATGGUTGGGGGAACTCAGA); PMID 27499367
- ITGB3 (integrin subunit beta 3): Luciferase reporter assay, qRT-PCR, Western blot (site GTTTCACACTAGTCACATTCTTGTTT, GATACACACTAGACACATTCTTGTTT); PMID 27499367
- KDR (kinase insert domain receptor): Luciferase reporter assay, qRT-PCR, Western blot; PMID 23258273
- NCOA3 (nuclear receptor coactivator 3): Luciferase reporter assay, qRT-PCR, Western blot; PMID 27831559
- PTEN (phosphatase and tensin homolog): Immunohistochemistry, Luciferase reporter assay, qRT-PCR, Western blot; PMID 26318586
- SOD2 (superoxide dismutase 2): Luciferase reporter assay, Quantitative proteomic approach, Western blot; qRT-PCR, Western blot; PMID 21203553, 27505139
- SOX6 (SRY-box transcription factor 6): Luciferase reporter assay, Western blotting, qRT-PCR; PMID 32946669
- TIMP3 (TIMP metallopeptidase inhibitor 3): Immunohistochemistry, Luciferase reporter assay, qRT-PCR, Western blot (site CACCAGGAGCTGCCACTGCATG, CACCAGGAGCTGCCACACGTTG); Luciferase reporter assay, Western blot (site GCACAGGAGGGAGAGCUGCAGAG, GCACAGGAGGGAGAGGACGUCAG); Immunohistochemistry, Luciferase reporter assay, qRT-PCR, Western blot; PMID 23990326, 28255358, 24038734
- TXNRD2 (thioredoxin reductase 2): Luciferase reporter assay, Quantitative proteomic approach, Western blot; qRT-PCR, Western blot; PMID 21203553, 27505139
- VIM (vimentin): qRT-PCR, Western blot (site UUUCAAGUGCCUUUCUGCAGU); Luciferase reporter assay; qRT-PCR, Western blot, Other, Luciferase reporter assay, CLASH; PMID 19771525, 23418359, 19949084

Tested and not found to be a functional target (1):
- SELE (selectin E): Luciferase reporter assay; PMID 19949084

Weak evidence from CLASH, PMID 23622248 (51):
- ABCB7 (ATP binding cassette subfamily B member 7)
- ARID4B (AT-rich interaction domain 4B)
- ATAD2 (ATPase family AAA domain containing 2)
- BRPF1 (bromodomain and PHD finger containing 1)
- CCNG1 (cyclin G1)
- DIAPH2 (diaphanous related formin 2)
- DVL3 (dishevelled segment polarity protein 3)
- ELOVL2 (ELOVL fatty acid elongase 2)
- FAT2 (FAT atypical cadherin 2)
- FSCN1 (fascin actin-bundling protein 1)
- GAPDH (glyceraldehyde-3-phosphate dehydrogenase)
- GOT2 (glutamic-oxaloacetic transaminase 2)
- GRPR (gastrin releasing peptide receptor)
- H2AZ2 (H2A.Z variant histone 2)
- HBP1 (HMG-box transcription factor 1)
- HEXIM1 (HEXIM P-TEFb complex subunit 1)
- HIRA (histone cell cycle regulator)
- HOXB2 (homeobox B2)
- HOXD3 (homeobox D3)
- IMPDH2 (inosine monophosphate dehydrogenase 2)
- KPNA2 (karyopherin subunit alpha 2)
- MDC1 (mediator of DNA damage checkpoint 1)
- MRPL53 (mitochondrial ribosomal protein L53)
- MTHFD1 (methylenetetrahydrofolate dehydrogenase, cyclohydrolase and formyltetrahydrofolate synthetase 1)
- NACA (nascent polypeptide associated complex subunit alpha)
- NDUFV3 (NADH:ubiquinone oxidoreductase subunit V3)
- OPTN (optineurin)
- P2RX6 (purinergic receptor P2X 6)
- PDCD11 (programmed cell death 11)
- POLR2A (RNA polymerase II subunit A)
- PPIA (peptidylprolyl isomerase A)
- PRKCA (protein kinase C alpha)
- PRMT2 (protein arginine methyltransferase 2)
- PTBP1 (polypyrimidine tract binding protein 1)
- QSOX2 (quiescin sulfhydryl oxidase 2)
- RBM5 (RNA binding motif protein 5)
- RPL36A (ribosomal protein L36a)
- RPS16 (ribosomal protein S16)
- SMG1 (SMG1 nonsense mediated mRNA decay associated PI3K related kinase)
- SNAPC4 (small nuclear RNA activating complex polypeptide 4)
- SRCAP (Snf2 related CREBBP activator protein)
- STIM1 (stromal interaction molecule 1)
- TIMMDC1 (translocase of inner mitochondrial membrane domain containing 1)
- TRABD (TraB domain containing)
- TUBB4B (tubulin beta 4B class IVb)
- UBA1 (ubiquitin like modifier activating enzyme 1)
- UNK (unk zinc finger)
- WDR59 (WD repeat domain 59)
- XPO1 (exportin 1)
- ZNF423 (zinc finger protein 423)
- ZNF710 (zinc finger protein 710)

Weak evidence from HITS-CLIP, PMID 19536157 (4):
- NLRC5 (NLR family CARD domain containing 5)
- GPSM2 (G protein signaling modulator 2)
- DCC (DCC netrin 1 receptor)
- FBXL20 (F-box and leucine rich repeat protein 20)

Weak evidence from HITS-CLIP, PMID 23313552 (11):
BPNT1, HOOK3, MTA1, PNO1, PPIL4, STX16, TFRC, TMED10, TXNDC16, ZFP36, ZNF33A

Weak evidence from HITS-CLIP, PMID 23706177 (5):
GSR, GSTO2, PABPC1, RPL27A, TRIM68

Weak evidence from HITS-CLIP, PMID 23824327 (15):
ARL5A, BNC2, DNAH17, FOXK1, GCC1, GGA2, JPH2, KDELR1, LY6G6E, MRS2, RPL28, SEMA3E, SLC6A4, UBE2H, ZNF557

Weak evidence from HITS-CLIP, PMID 27418678 (2):
PRKAR2A, STX4

Weak evidence from HITS-CLIP, PMID 28735896 (2):
PRDM11, RGS2

Weak evidence from PAR-CLIP, PMID 20371350 (3):
POLDIP2, SF1, LSM14A

Weak evidence from PAR-CLIP, PMID 21572407 (6):
- EIF1AX (eukaryotic translation initiation factor 1A X-linked)
- GPC4 (glypican 4)
- HOXA13 (homeobox A13)
- PICALM (phosphatidylinositol binding clathrin assembly protein)
- RAB1A (RAB1A, member RAS oncogene family)
- RNF11 (ring finger protein 11)

Weak evidence from PAR-CLIP, PMID 22012620 (4):
CAPN1, ENPP2, RAB37, SFMBT2

Weak evidence from PAR-CLIP, PMID 22100165 (1):
RMND5A

Weak evidence from PAR-CLIP, PMID 22291592 (2):
MYRF, SLC13A4

Weak evidence from PAR-CLIP, PMID 23446348 (8):
POLR1D, SESN2, PYCARD, SMARCE1, ZNF442, ATG12, SCAF4, CRKL

Weak evidence from PAR-CLIP, PMID 23592263 (20):
- ARL5C (ARF like GTPase 5C)
- FEM1A (fem-1 homolog A)
- H2BC12 (H2B clustered histone 12)
- IP6K1 (inositol hexakisphosphate kinase 1)
- LGALS3BP (galectin 3 binding protein)
- MDM4 (MDM4 regulator of p53)
- NR6A1 (nuclear receptor subfamily 6 group A member 1)
- PDPR (pyruvate dehydrogenase phosphatase regulatory subunit)
- PKM (pyruvate kinase M1/2)
- RNF111 (ring finger protein 111)
- SETD1B (SET domain containing 1B, histone lysine methyltransferase)
- THEM6 (thioesterase superfamily member 6)
- TMPPE (transmembrane protein with metallophosphoesterase domain)
- TNFAIP1 (TNF alpha induced protein 1)
- UBE2G1 (ubiquitin conjugating enzyme E2 G1)
- UBN2 (ubinuclein 2)
- VGLL4 (vestigial like family member 4)
- WNT10B (Wnt family member 10B)
- ZDHHC6 (zDHHC palmitoyltransferase 6)
- ZNF500 (zinc finger protein 500)

Weak evidence from PAR-CLIP, PMID 24398324 (3):
BTG2 TSLIG3A TXNIP

Weak evidence from PAR-CLIP, PMID 26701625 (19):
ABL1, GPATCH3, HDAC5, HMGA2, HSP90AB1, MALL, MARK2, NACC1, NOC2L, NUP98, PEA15, PLCD1, PPP2R5D, RUSF1, SBNO1, SELENON, SOCS7, YWHAZ, ZNF221

Weak evidence from PAR-CLIP, PMID 27292025 (4):
RBM4B FYTTD1 NFAT5 ATOH8
